GCD7
Saccharomyces cerevisiae S288C, Gene Ontology annotations (SGD)

Regulator gene: S000004282, translation initiation factor eIF2B subunit beta

Targets (3):
- GCN3 (S000001734), translation initiation factor eIF2B subunit alpha: target of guanyl-nucleotide exchange factor activity, physical interaction, PMID 8336705
- GCD2 (S000003315), translation initiation factor eIF2B subunit delta: target of guanyl-nucleotide exchange factor activity, physical interaction, PMID 8336705
- GCD1 (S000005786), translation initiation factor eIF2B subunit gamma: target of guanyl-nucleotide exchange factor activity, physical interaction, PMID 8336705
